1-phenazinecarboxylic acid
Homo sapiens, Comparative Toxicogenomics Database, MeSH C037165

1-phenazinecarboxylic acid analog binds to protein:
- BCL2 (PMID 25765238)

Effects on cell and tissue processes:
- 1-phenazinecarboxylic acid analog results in increased apoptotic process, in Lung, Cell Line, Tumor (PMID 25765238)
- 1-phenazinecarboxylic acid analog results in increased apoptotic process, in Breast, Cell Line, Tumor (PMID 25765238)
- 1-phenazinecarboxylic acid analog results in decreased cell population proliferation, in Lung, Cell Line, Tumor (PMID 25765238)
- 1-phenazinecarboxylic acid analog results in decreased cell population proliferation, in Breast, Cell Line, Tumor (PMID 25765238)
- 1-phenazinecarboxylic acid analog results in increased negative regulation of mitotic cell cycle, in Lung, Cell Line, Tumor (PMID 25765238)
- 1-phenazinecarboxylic acid analog results in increased negative regulation of mitotic cell cycle, in Breast, Cell Line, Tumor (PMID 25765238)
